RANBP6 (RAN binding protein 6)
Signalling relations curated in SPIKE. Organism: Homo sapiens.

- Interacts with: NME2 (Y2H) [PMID 17145710]; SMAD2 (Y2H) [PMID 15231748]